MNXR132496: kynurenine--oxoglutarate transaminase

Reaction: Unknown (MNXM1104963) + 4-(2-aminophenyl)-2,4-dioxobutanoate (MNXM466) = 2-oxopentanoate (MNXM4302) + L-kynurenine (MNXM733142)
Not balanced or not checked.
Compounds:
- Unknown (MNXM1104963; sabiorkM:7)
- 4-(2-aminophenyl)-2,4-dioxobutanoate (MNXM466; chebi:58147), C10H8NO4, charge -1, SMILES NC1=C(C(=O)CC(=O)C(=O)[O-])C=CC=C1
- 2-oxopentanoate (MNXM4302; chebi:28644), C5H7O3, charge -1, SMILES CCCC(=O)C(=O)[O-]
- L-kynurenine (MNXM733142; chebi:57959), C10H12N2O3, charge 0, SMILES NC1=CC=CC=C1C(=O)C[C@H]([NH3+])C(=O)[O-]
EC numbers: 2.6.1.7 (kynurenine--oxoglutarate transaminase)

The same reaction in each source database:
- SABIO-RK 13958: 2-Oxopentanoate + L-Kynurenine = Unknown + 4-(2-Aminophenyl)-2,4-dioxobutanoate
